PIP4P1 (Homo sapiens): relations recorded in Comparative Toxicogenomics Database
Gene-to-gene relations here were derived automatically, often by joining two papers through a shared chemical. They need not mean that one gene acts on the other.

PIP4P1 has its state changed by ABCC1 [PMID 12018890, 23052202, 26598702]; AQP9 [PMID 15336539, 16968895, 19100828, 23563754, 25953102, 26598702]; CSF3 [PMID 22940758, 26598702]; SLC2A1 [PMID 17064664, 26598702].
PIP4P1 is affected by Arsenic Trioxide [PMID 26598702]; FR900359 [PMID 37730182]; Lactic Acid [PMID 30851411]; N(alpha)-methyl-L-tryptophan [PMID 31054353]; Zinc deficiency [PMID 18593933]; all-trans-retinoic acid [PMID 33167477]; bortezomib [PMID 20977926]; coumarin [PMID 35688186]; cyclosporin A [PMID 20106945]; doxorubicin [PMID 29803840]; fluoxetine [PMID 37386098]; ivermectin [PMID 32959892]; leflunomide [PMID 28988120]; methyl methanesulfonate [PMID 23649840]; paracetamol [PMID 22230336, 33387578]; perfluorooctanoic acid [PMID 26879310]; sunitinib [PMID 31533062]; temozolomide [PMID 31758290].